Pathway figure: Cell signaling
Paper: RNA-seq analysis of broiler liver transcriptome reveals novel responses to high ambient temperature. Derrick J Coble, et al. BMC Genomics. 2014;15(1):1084. PMC4299486, F1
Candidate Homo sapiens genes, from OCR of the figure and alias matching: SPSB4, YWHAE, LIMS2, RSF1, TNF, APP, TGFB1, GPR162, ORMDL3, FOS, TP53, GPR174, CCNK, BRCC3, RNF20, GPR157, GPR171, GPR152, SST
Candidate Mus musculus genes, from OCR of the figure and alias matching: Spsb4, Ywhae, Lims2, Rsf1, Tnf, App, Tgfb1, Gpr162, Ormdl3, Fos, Gpr174, Ccnk, Brcc3, Rnf20, Gpr157, Gpr171, Gpr152, Sst

Caption: Cell signaling. Pathway analysis of gene functions in broiler liver transcriptome in response to cyclic high ambient temperature. Red color shows up-regulation and green color shows down-regulation (IPA). White molecules are not differentially expressed, but are included to illustrate associations with significantly up- and down-regulated genes.
